mTORC1 activation by nutrients and growth factors
mTOR signaling: RAG GTPases transmit the amino acid signal. Reuben J. Shaw. Trends Biochem Sci. ;33(12):565-568. PMC2677387, F1

mTORC1 activation by nutrients and growth factors. mTOR is found in two distinct protein complexes. mTORC1 (mTOR, Raptor, PRAS40, mLST8) is acutely rapamycin sensitive and is regulated by both growth factors and nutrient cues. By contrast, mTORC2 (mTOR, Rictor, Sin1, Protor, mLST8) is not acutely regulated by rapamycin nor is it nutrient-sensitive. Growth factors stimulate mTORC1 via activating PI3-kinase downstream of growth-factor-binding receptor tyrosine kinases (RTKs), such as the insulin receptor. PI3-kinase stimulates phosphatidylinositol (3,4,5)-triphosphate [PtdIns(3,4,5)P3] production, which recruits Akt to the plasma membrane and results in its activation through phosphoinositide-dependent kinase 1 (PDK1)-mediated activation loop phosphorylation and hydrophobic motif phosphorylation by the mTORC2 complex. Akt and other growth-factor-dependent kinases not depicted converge to phosphorylate several residues in the TSC2 tumor suppressor, resulting in its inactivation. TSC2 and TSC1 form an obligate heterodimer that functions as a GAP for the Rheb GTPase. Hence, activation of PI3-kinase or Ras results in TSC complex inactivation and an increase in GTP-bound Rheb, which then binds mTORC1, stimulating its kinase activity. Glucose stimulates mTORC1, at least in part, through its inactivation of AMPK. Under conditions of low intracellular ATP, such as during glucose- or oxygen-deprived conditions, AMPK is activated in a manner dependent on both its direct binding to AMP and phosphorylation by its upstream kinase LKB1. AMPK in turn inhibits mTORC1 by directly phosphorylating both TSC2 and Raptor, thereby decreasing mTORC1 kinase activity. Two new studies identified the Rag GTPases as crucial mediators of amino acid signaling to the mTORC1 complex. The addition of amino acids to starved cells increases the levels of GTP-bound RagB, which increases its affinity for Raptor. The Rag-bound mTORC1 complex then relocalizes to Rab7-positive perinuclear vesicular structures in the cell (also the site of Rheb localization). Localized recruitment of Rag-bound mTORC1 enables Rheb to associate with mTORC1 and stimulate its kinase activity. Active mTORC1 then phosphorylates its downstream substrates 4EBP1 and S6K1, thus, stimulating protein synthesis and cell growth. The Vps34 class III PtdIns-3 kinase and its binding partners Vps15 and Beclin were previously reported to modulate Rab7 vesicle trafficking; this finding could provide an explanation for previous studies that identified Vps34 as a component of the pathway from amino acids to mTORC1 activation. Further studies are needed to validate several different aspects of the model. The crucial role this pathway has in human cancer is underscored by the fact that several human tumor suppressors (blue with red text) that are inactivated in a variety of human cancers are found in this pathway. In addition, four different human oncoproteins (yellow) are found bearing activating mutations in a wide variety of human cancers. In addition, mTORC1 hyperactivation occurs in patients with metabolic syndrome. Color code: AMPK, pink; mLST8, brown; mSin1, mid blue; mTOR, green; Rag proteins, red; Raptor, purple; Rheb, orange; PRAS40, beige; Protor, dark blue; Rictor, bright pink; S6K1, gold; Vps proteins, gray; 4E-BP1, light blue.

Automatic matches of the figure's words to Homo sapiens gene names (unchecked): PTEN, MTOR, MLST8, RICTOR, TSC2, TSC1, RHEB
